Compound: Anisole
KEGG compound C01403
Also called: Methoxybenzene; Methyl phenyl ether; Phenol methyl ether

Properties
  Formula: C7H8O
  Exact mass: 108.0575
  Mol weight: 108.14

Reactions
  S-Adenosyl-L-methionine + Phenol <=> S-Adenosyl-L-homocysteine + Anisole (R01239, EC 2.1.1.25)

Cross-references
  CAS: 100-66-3
  PubChem: 4592
  ChEBI: 16579
  J-GLOBAL: J4.012F
